Organism: Mus musculus
Source: CORUM
Purification: chromatin immunoprecipitation assays
Reference: PMID 15363409

Subunits (2):
- Foxh1 (forkhead box H1): Forkhead box protein H1 
- Nkx2-5 (NK2 homeobox 5): Homeobox protein Nkx-2.5

Complex: Foxh1-Nkx2-5 complex
Foxh1 and Nkx2-5 functionally interact and are essential for development of the anterior heart field (AHF) and its derivatives, the right ventricle (RV) and outflow tract (OFT), in response to TGFbeta-like signals.
Functions: cardiac muscle tissue development; heart development
